MNXR137210: Long-chain-fatty-acid--CoA ligase 4

Reaction: diphosphate (MNXM11) + octadecanoyl-9-ene-CoA (MNXM6364) + AMP (MNXM728294) = (9Z)-octadecenoate (MNXM1364393) + ATP (MNXM3) + CoA (MNXM727276)
Not balanced or not checked.

The same reaction in each source database:
- ModelSEED rxn12925 (Long-chain-fatty-acid--CoA ligase 4; FAA4_4): ATP + CoA + H+ + Oleate = PPi + AMP + octadecanoyl-9-ene-CoA
